Molecular driving factors of iCCA and the pathological differences between iCCA and HCC, as well as the construction strategies of animal models
How to efficiently establish animal models of cholangiocarcinoma: challenges and inspiration. Ruiqiang Gou, et al. Med Rev (2021). 2026 Mar 2;6(2). PMC13134702, F3

The molecular driving factors of iCCA and the pathological differences between iCCA and HCC, as well as the construction strategies of animal models. (a): Key oncogenic signaling pathways in current iCCA animal models. The diagram highlights driver pathways such as IL-6/JAK/STAT activation, TAA toxicity produces ROS and furan activates Nrf2 signaling that promote iCCA carcinogenesis. (b): The incidence of iCCA and, HCC and the similarities and differences in molecular characterization and oncogenic signaling pathways between them. (c): Experimental modeling strategies for iCCA and HCC: (Left) Differential tumor induction by TAA administration routes: Oral administration (predominantly iCCA) vs. intraperitoneal injection (predominantly HCC), demonstrating how delivery methods dictate tumor lineage. (Right) sleeping Beauty transposon-driven hybrid carcinoma model, where co-activation of specific oncogenes YAP + Akt generates tumors with mixed iCCA/HCC features

Text mining of the figure suggests these Homo sapiens genes: JAK1, JAK2, STAT3, SOCS3, TLR4, MYD88, IRAK4, TRAF6, EPCAM, FGFR2, TERT, MTOR
